Curated chemical-gene interactions, Comparative Toxicogenomics Database (part 14 of 18)
Organism: Homo sapiens

- the compound results in decreased glutathione peroxidase activity, in Hep G2 Cells (PMID 32335150)
- the compound results in decreased glutathione peroxidase activity, in Gingiva, Fibroblasts, Cell Line (PMID 32335150)
- the compound affects histone H3 acetylation, in Bone and Bones, Cell Line, Tumor (PMID 25124555)
- SETD7 protein promotes the reaction [the compound affects histone H3 acetylation], in Bone and Bones, Cell Line, Tumor (PMID 25124555)
- the compound affects histone H4 acetylation, in Bone and Bones, Cell Line, Tumor (PMID 25124555)
- SETD7 protein promotes the reaction [the compound affects histone H4 acetylation], in Bone and Bones, Cell Line, Tumor (PMID 25124555)
- the compound results in decreased leukocyte chemotaxis, in Neutrophils (PMID 3973653)
- cibinetide inhibits the reaction [[the compound affects lipid catabolic process] which results in increased abundance of Malondialdehyde], in Hep G2 Cells, Intracellular Space (PMID 32335150)
- cibinetide inhibits the reaction [[the compound affects lipid catabolic process] which results in increased abundance of Malondialdehyde], in Gingiva, Fibroblasts, Cell Line, Intracellular Space (PMID 32335150)
- the compound affects lipid catabolic process, in Hep G2 Cells (PMID 32335150)
- the compound affects lipid catabolic process, in Gingiva, Fibroblasts, Cell Line (PMID 32335150)
- the compound affects lipid catabolic process, in Thyroid Gland, Cell Line, Tumor (PMID 33331091)
- [the compound affects lipid catabolic process] which results in increased abundance of Malondialdehyde, in Hep G2 Cells, Intracellular Space (PMID 32335150)
- [the compound affects lipid catabolic process] which results in increased abundance of Malondialdehyde, in Gingiva, Fibroblasts, Cell Line, Intracellular Space (PMID 32335150)
- [the compound affects lipid catabolic process] which results in increased abundance of Thiobarbituric Acid Reactive Substances, in Thyroid Gland, Cell Line, Tumor (PMID 33331091)
- 2-(2'-(5-ethyl-3,4-diphenyl-1H-pyrazol-1-yl)biphenyl-3-yloxy)acetic acid inhibits the reaction [the compound results in increased lipid droplet formation], in Kidney Tubules, Proximal, Epithelial Cells, Cell Line, Transformed, Cytosol (PMID 39922518)
- the compound results in increased lipid droplet formation, in Kidney Tubules, Proximal, Epithelial Cells, Cell Line, Transformed, Cytosol (PMID 39922518)
- [the compound results in decreased response to doxorubicin] inhibits the reaction [the compound results in increased lipid oxidation], in Intestine, Large, Cell Line, Tumor (PMID 31563593)
- [the compound results in decreased response to doxorubicin] inhibits the reaction [[the compound results in increased lipid oxidation] which results in increased abundance of 4-hydroxy-2-nonenal], in Intestine, Large, Cell Line, Tumor (PMID 31563593)
- the compound results in increased lipid oxidation, in Lymphocytes, Cells, Cultured (PMID 25437709)
- the compound results in increased lipid oxidation, in Mammary Glands, Human, Cell Line, Tumor (PMID 30543781)
- the compound results in increased lipid oxidation, in Intestine, Large, Cell Line, Tumor (PMID 31563593)
- the compound results in increased lipid oxidation, in Myocytes, Cardiac, Hybrid Cells (PMID 34648132)
- [the compound results in increased lipid oxidation] which results in increased abundance of 4-hydroxy-2-nonenal, in Intestine, Large, Cell Line, Tumor (PMID 31563593)
- [the compound results in increased lipid oxidation] which results in increased abundance of Lipid Peroxides, in Myocytes, Cardiac, Hybrid Cells (PMID 34648132)
- [the compound results in increased lipid oxidation] which results in increased oxidation of Cardiolipins, in Mammary Glands, Human, Cell Line, Tumor (PMID 30543781)
- alpha-Tocopherol inhibits the reaction [the compound results in increased membrane lipid catabolic process], in Erythrocytes (PMID 2606537)
- the compound results in increased membrane lipid catabolic process, in Erythrocytes (PMID 2606537)
- the compound results in decreased metabolic process, in A549 Cells (PMID 29141199)
- the compound results in decreased metabolic process, in Lung, Cell Line (PMID 29141199)
- [Vitamin K 3 analog co-treated with the compound] results in decreased metabolic process, in A549 Cells (PMID 29141199)
- [Vitamin K 3 analog co-treated with the compound] results in decreased metabolic process, in Lung, Cell Line (PMID 29141199)
- cibinetide inhibits the reaction [the compound results in increased micronucleus organization], in Blood, Lymphocytes (PMID 32335150)
- the compound results in increased micronucleus organization, in Blood, Lymphocytes (PMID 32335150)
- [[Glucose deficiency co-treated with Galactose co-treated with Pyruvic Acid] results in increased mitochondrial ATP synthesis coupled electron transport] which results in increased susceptibility to the compound, in Mammary Glands, Human, Cell Line, Tumor (PMID 25997894)
- [dimethyl sulfone co-treated with the compound] results in increased mitochondrial depolarization, in Endometrium, Cell Line, Tumor, Mitochondria (PMID 32562081)
- dimethyl sulfone promotes the reaction [the compound results in decreased mitochondrial depolarization], in Endometrium, Cell Line, Tumor, Mitochondria (PMID 32562081)
- the compound results in decreased mitochondrial depolarization, in Endometrium, Cell Line, Tumor, Mitochondria (PMID 32562081)
- the compound results in decreased mitochondrial DNA replication, in Myocytes, Cardiac, Cell Line (PMID 28456571)
- the compound results in decreased mitochondrial DNA replication, in Heart Ventricles, Myocytes, Cardiac, Cell Line (PMID 29729358)
- SIRT1 protein affects the reaction [the compound results in decreased mitochondrial DNA replication], in Myocytes, Cardiac, Cell Line (PMID 28456571)
- the compound results in decreased mitochondrial genome maintenance, in Myocytes, Cardiac, Hybrid Cells (PMID 34648132)
- KCNQ1OT1 protein promotes the reaction [the compound results in decreased mitochondrial genome maintenance], in Myocytes, Cardiac, Hybrid Cells (PMID 34648132)
- METTL14 protein promotes the reaction [the compound results in decreased mitochondrial genome maintenance], in Myocytes, Cardiac, Hybrid Cells (PMID 34648132)
- MIR7-1 mRNA inhibits the reaction [the compound results in decreased mitochondrial genome maintenance], in Myocytes, Cardiac, Hybrid Cells (PMID 34648132)
- TFRC protein inhibits the reaction [MIR7-1 mRNA inhibits the reaction [the compound results in decreased mitochondrial genome maintenance]], in Myocytes, Cardiac, Hybrid Cells (PMID 34648132)
- BAG2 protein inhibits the reaction [the compound affects mitochondrion organization], in Myocytes, Cardiac, Cell Line, Transformed, Mitochondria (PMID 39442788)
- the compound affects mitochondrion organization, in Myocytes, Cardiac, Cell Line, Transformed, Mitochondria (PMID 39442788)
- the compound results in decreased mitochondrion organization, in Heart Ventricles, Myocytes, Cardiac, Cell Line (PMID 29729358)
- dimethyl sulfone affects the reaction [[the compound affects mitotic cell cycle] which results in increased mitotic S phase], in Endometrium, Cell Line, Tumor (PMID 32562081)
- the compound affects mitotic cell cycle, in Endometrium, Cell Line, Tumor (PMID 32562081)
- the compound affects mitotic cell cycle, in HCT116 Cells (PMID 34126102)
- [the compound affects mitotic cell cycle] which results in increased mitotic S phase, in Endometrium, Cell Line, Tumor (PMID 32562081)
- [the compound co-treated with dimethyl sulfone] affects mitotic cell cycle, in Endometrium, Cell Line, Tumor (PMID 32562081)
- Caffeine inhibits the reaction [[[Nocodazole co-treated with Hydroxyurea co-treated with the compound] affects mitotic cell cycle process] which results in increased mitotic G2 phase], in HaCaT Cells, Cell Line, Transformed (PMID 31597699)
- [Caffeine inhibits the reaction [[[Nocodazole co-treated with Hydroxyurea co-treated with the compound] affects mitotic cell cycle process] which results in increased mitotic G2 phase]] which results in decreased expression of NOTCH1 protein, in HaCaT Cells, Cell Line, Transformed (PMID 31597699)
- [Caffeine inhibits the reaction [[[Nocodazole co-treated with Hydroxyurea co-treated with the compound] affects mitotic cell cycle process] which results in increased mitotic G2 phase]] which results in increased phosphorylation of PLK1 protein, in HaCaT Cells, Cell Line, Transformed (PMID 31597699)
- the compound affects mitotic cell cycle process, in Thyroid Gland, Cell Line, Tumor (PMID 33331091)
- the compound affects mitotic cell cycle process, in Breast, Epithelial Cells, Cell Line, Transformed (PMID 32466334)
- the compound affects mitotic cell cycle process, in Breast, Cell Line, Tumor (PMID 34719826)
- the compound affects mitotic cell cycle process, in HCT116 Cells (PMID 38423379)
- the compound affects mitotic cell cycle process, in HT29 Cells (PMID 38423379)
- [the compound affects mitotic cell cycle process] which results in decreased mitotic S phase, in Thyroid Gland, Cell Line, Tumor (PMID 33331091)
- [the compound affects mitotic cell cycle process] which results in decreased mitotic S phase, in Breast, Cell Line, Tumor (PMID 34719826)
- [the compound affects mitotic cell cycle process] which results in increased mitotic G1 phase, in Thyroid Gland, Cell Line, Tumor (PMID 33331091)
- [the compound affects mitotic cell cycle process] which results in increased mitotic G1 phase, in HCT116 Cells (PMID 38423379)
- [the compound co-treated with 2-amino-1-methyl-6-phenylimidazo(4,5-b)pyridine] affects mitotic cell cycle process, in Breast, Epithelial Cells, Cell Line, Transformed (PMID 32466334)
- [the compound co-treated with 2-amino-1-methyl-6-phenylimidazo(4,5-b)pyridine] affects mitotic cell cycle process, in MCF-7 Cells (PMID 32466334)
- [the compound co-treated with 4-nonylphenol] affects mitotic cell cycle process, in Breast, Epithelial Cells, Cell Line, Transformed (PMID 32466334)
- [the compound co-treated with 4-nonylphenol] affects mitotic cell cycle process, in MCF-7 Cells (PMID 32466334)
- [the compound co-treated with 4-tert-octylphenol] affects mitotic cell cycle process, in Breast, Epithelial Cells, Cell Line, Transformed (PMID 32466334)
- [the compound co-treated with 4-tert-octylphenol] affects mitotic cell cycle process, in MCF-7 Cells (PMID 32466334)
- [the compound co-treated with bisphenol A] affects mitotic cell cycle process, in Breast, Epithelial Cells, Cell Line, Transformed (PMID 32466334)
- [the compound co-treated with bisphenol A] affects mitotic cell cycle process, in MCF-7 Cells (PMID 32466334)
- [the compound co-treated with hexabromocyclododecane] affects mitotic cell cycle process, in Breast, Epithelial Cells, Cell Line, Transformed (PMID 32466334)
- [the compound co-treated with hexabromocyclododecane] affects mitotic cell cycle process, in MCF-7 Cells (PMID 32466334)
- [the compound co-treated with Methoxychlor] affects mitotic cell cycle process, in Breast, Epithelial Cells, Cell Line, Transformed (PMID 32466334)
- [the compound co-treated with Methoxychlor] affects mitotic cell cycle process, in MCF-7 Cells (PMID 32466334)
- Loperamide inhibits the reaction [[the compound affects mitotic cell cycle process] which results in decreased mitotic S phase], in Breast, Cell Line, Tumor (PMID 34719826)
- [Nocodazole co-treated with Hydroxyurea co-treated with the compound] affects mitotic cell cycle process, in HaCaT Cells, Cell Line, Transformed (PMID 31597699)
- [[Nocodazole co-treated with Hydroxyurea co-treated with the compound] affects mitotic cell cycle process] which results in increased mitotic G2 phase, in HaCaT Cells, Cell Line, Transformed (PMID 31597699)
- [[[Nocodazole co-treated with Hydroxyurea co-treated with the compound] affects mitotic cell cycle process] which results in increased mitotic G2 phase] which results in decreased phosphorylation of PLK1 protein, in HaCaT Cells, Cell Line, Transformed (PMID 31597699)
- [[[Nocodazole co-treated with Hydroxyurea co-treated with the compound] affects mitotic cell cycle process] which results in increased mitotic G2 phase] which results in increased expression of NOTCH1 protein, in HaCaT Cells, Cell Line, Transformed (PMID 31597699)
- [voacamine co-treated with the compound] affects mitotic cell cycle process, in Ovary, Cell Line, Tumor (PMID 34856211)
- [[voacamine co-treated with the compound] affects mitotic cell cycle process] which results in decreased mitotic G1 phase, in Ovary, Cell Line, Tumor (PMID 34856211)
- 3-amino-6-(4-(methylsulfonyl)phenyl)-N-phenylpyrazine-2-carboxamide inhibits the reaction [the compound results in increased mitotic G2 DNA damage checkpoint signaling], in Precursor Cells, B-Lymphoid, Cell Line, Tumor (PMID 34519926)
- 3-amino-6-(4-(methylsulfonyl)phenyl)-N-phenylpyrazine-2-carboxamide inhibits the reaction [the compound results in increased mitotic G2 DNA damage checkpoint signaling], in Precursor Cells, T-Lymphoid, Cell Line, Tumor (PMID 34519926)
- the compound results in increased mitotic G2 DNA damage checkpoint signaling, in Precursor Cells, B-Lymphoid, Cell Line, Tumor (PMID 34519926)
- the compound results in increased mitotic G2 DNA damage checkpoint signaling, in Precursor Cells, T-Lymphoid, Cell Line, Tumor (PMID 34519926)
- prexasertib inhibits the reaction [the compound results in increased mitotic G2 DNA damage checkpoint signaling], in Precursor Cells, B-Lymphoid, Cell Line, Tumor (PMID 34519926)
- prexasertib inhibits the reaction [the compound results in increased mitotic G2 DNA damage checkpoint signaling], in Precursor Cells, T-Lymphoid, Cell Line, Tumor (PMID 34519926)
- [the compound results in increased negative regulation of mitotic cell cycle] which results in increased mitotic G2 phase, in Prostate, Cell Line, Tumor (PMID 22785532)
- [the compound results in increased negative regulation of mitotic cell cycle] which results in increased mitotic G2 phase, in Epithelial Cells, Cell Line, Tumor (PMID 31597699)
- [[the compound results in increased negative regulation of mitotic cell cycle] which results in increased mitotic G2 phase] which results in increased expression of CXCL8 mRNA, in Epithelial Cells, Cell Line, Tumor (PMID 31597699)
- [[the compound results in increased negative regulation of mitotic cell cycle] which results in increased mitotic G2 phase] which results in increased expression of IL6 mRNA, in Epithelial Cells, Cell Line, Tumor (PMID 31597699)
- N-((3,5-difluorophenyl)acetyl)alanyl-2-phenylglycine-1,1-dimethylethyl ester inhibits the reaction [[[the compound results in increased negative regulation of mitotic cell cycle] which results in increased mitotic G2 phase] which results in increased expression of CXCL8 mRNA], in Epithelial Cells, Cell Line, Tumor (PMID 31597699)
- N-((3,5-difluorophenyl)acetyl)alanyl-2-phenylglycine-1,1-dimethylethyl ester inhibits the reaction [[[the compound results in increased negative regulation of mitotic cell cycle] which results in increased mitotic G2 phase] which results in increased expression of IL6 mRNA], in Epithelial Cells, Cell Line, Tumor (PMID 31597699)
- [the compound results in increased negative regulation of mitotic cell cycle] which results in decreased mitotic S phase, in Stomach, Cell Line, Tumor (PMID 31207347)
- the compound results in increased necrotic cell death, in Hep G2 Cells (PMID 35182693)
- the compound results in increased negative regulation of cardiac conduction, in Heart (PMID 32877659)
- AURKB protein promotes the reaction [PVT1 mRNA promotes the reaction [[the compound results in decreased response to doxorubicin] inhibits the reaction [the compound results in increased negative regulation of cell migration]]], in Urinary Bladder, Cell Line, Tumor (PMID 35213076)
- [the compound co-treated with piperlongumine] results in increased negative regulation of cell migration, in Prostate, Cell Line, Tumor (PMID 30611789)
- [the compound results in decreased response to doxorubicin] inhibits the reaction [the compound results in increased negative regulation of cell migration], in Urinary Bladder, Cell Line, Tumor (PMID 35213076)
- the compound results in increased negative regulation of cell migration, in Urinary Bladder, Cell Line, Tumor (PMID 35213076)
- the compound results in increased negative regulation of cell migration, in MCF-7 Cells (PMID 39267350)
- the compound results in increased negative regulation of cell migration, in MDA-MB-231 Cells (PMID 39267350)
- MDM2 protein promotes the reaction [PVT1 mRNA promotes the reaction [[the compound results in decreased response to doxorubicin] inhibits the reaction [the compound results in increased negative regulation of cell migration]]], in Urinary Bladder, Cell Line, Tumor (PMID 35213076)
- nutlin 3 promotes the reaction [the compound results in increased negative regulation of cell migration], in Urinary Bladder, Cell Line, Tumor (PMID 35213076)
- PVT1 protein inhibits the reaction [the compound results in increased negative regulation of cell migration], in Urinary Bladder, Cell Line, Tumor (PMID 35213076)
- PVT1 protein promotes the reaction [[the compound results in decreased response to doxorubicin] inhibits the reaction [the compound results in increased negative regulation of cell migration]], in Urinary Bladder, Cell Line, Tumor (PMID 35213076)
- tanshinone promotes the reaction [the compound results in increased negative regulation of cell migration], in MCF-7 Cells (PMID 39267350)
- tanshinone promotes the reaction [the compound results in increased negative regulation of cell migration], in MDA-MB-231 Cells (PMID 39267350)
- 3-amino-6-(4-(methylsulfonyl)phenyl)-N-phenylpyrazine-2-carboxamide promotes the reaction [the compound results in increased negative regulation of cell population proliferation], in Precursor Cells, B-Lymphoid, Cell Line, Tumor (PMID 34519926)
- 3-amino-6-(4-(methylsulfonyl)phenyl)-N-phenylpyrazine-2-carboxamide promotes the reaction [the compound results in increased negative regulation of cell population proliferation], in Precursor Cells, T-Lymphoid, Cell Line, Tumor (PMID 34519926)
- 3-amino-6-(4-(methylsulfonyl)phenyl)-N-phenylpyrazine-2-carboxamide promotes the reaction [the compound results in increased negative regulation of cell population proliferation], in Precursor Cells, B-Lymphoid, Tumor Cells, Cultured (PMID 34519926)
- 3-methyladenine promotes the reaction [the compound results in increased negative regulation of cell population proliferation], in Intestine, Large, Cell Line, Tumor (PMID 31563593)
- AKR1B10 protein inhibits the reaction [the compound results in increased negative regulation of cell population proliferation], in Intestine, Large, Cell Line, Tumor (PMID 31563593)
- AKR1B10 protein inhibits the reaction [the compound results in increased negative regulation of cell population proliferation], in Stomach, Cell Line, Tumor (PMID 31563593)
- AKR1C3 protein inhibits the reaction [the compound results in increased negative regulation of cell population proliferation], in Intestine, Large, Cell Line, Tumor (PMID 31563593)
- AKR1C3 protein inhibits the reaction [the compound results in increased negative regulation of cell population proliferation], in Stomach, Cell Line, Tumor (PMID 31563593)
- AURKB protein promotes the reaction [PVT1 mRNA promotes the reaction [[the compound results in decreased response to doxorubicin] inhibits the reaction [the compound results in increased negative regulation of cell population proliferation]]], in Urinary Bladder, Cell Line, Tumor (PMID 35213076)
- benzyloxycarbonylvalyl-alanyl-aspartyl fluoromethyl ketone inhibits the reaction [the compound results in increased negative regulation of cell population proliferation], in Myocytes, Cardiac, Hybrid Cells (PMID 34648132)
- Chloroquine promotes the reaction [the compound results in increased negative regulation of cell population proliferation], in Intestine, Large, Cell Line, Tumor (PMID 31563593)
- [[Chlorpromazine results in increased response to antineoplastic agent] which results in increased susceptibility to the compound] which results in increased negative regulation of cell population proliferation, in Mammary Glands, Human, Cell Line, Tumor (PMID 30703373)
- the compound promotes the reaction [piperlongumine results in increased negative regulation of cell population proliferation], in Prostate, Cell Line, Tumor (PMID 30611789)
- [the compound results in decreased response to doxorubicin] inhibits the reaction [Cisplatin results in increased negative regulation of cell population proliferation], in Intestine, Large, Cell Line, Tumor (PMID 31563593)
- [the compound results in decreased response to doxorubicin] inhibits the reaction [the compound results in increased negative regulation of cell population proliferation], in Intestine, Large, Cell Line, Tumor (PMID 31563593)
- [the compound results in decreased response to doxorubicin] inhibits the reaction [the compound results in increased negative regulation of cell population proliferation], in Urinary Bladder, Cell Line, Tumor (PMID 35213076)
- [the compound results in decreased response to doxorubicin] inhibits the reaction [Etoposide results in increased negative regulation of cell population proliferation], in Intestine, Large, Cell Line, Tumor (PMID 31563593)
- [the compound results in decreased response to doxorubicin] inhibits the reaction [Fluorouracil results in increased negative regulation of cell population proliferation], in Intestine, Large, Cell Line, Tumor (PMID 31563593)
- [the compound results in decreased response to doxorubicin] inhibits the reaction [Mitomycin results in increased negative regulation of cell population proliferation], in Intestine, Large, Cell Line, Tumor (PMID 31563593)
- [the compound results in decreased response to doxorubicin] inhibits the reaction [pirarubicin results in increased negative regulation of cell population proliferation], in Intestine, Large, Cell Line, Tumor (PMID 31563593)
- the compound results in increased negative regulation of cell population proliferation, in Bone and Bones, Osteoblasts, Cell Line, Tumor (PMID 29105997)
- the compound results in increased negative regulation of cell population proliferation, in Prostate, Cell Line, Tumor (PMID 30611789)
- the compound results in increased negative regulation of cell population proliferation, in Human Umbilical Vein Endothelial Cells, Cells, Cultured (PMID 31226464)
- the compound results in increased negative regulation of cell population proliferation, in MCF-7 Cells (PMID 31101655)
- the compound results in increased negative regulation of cell population proliferation, in HEK293 Cells (PMID 29555536)
- the compound results in increased negative regulation of cell population proliferation, in Intestine, Large, Cell Line, Tumor (PMID 31563593)
- the compound results in increased negative regulation of cell population proliferation, in A549 Cells (PMID 32217108)
- the compound results in increased negative regulation of cell population proliferation, in Jurkat Cells (PMID 32505695)
- the compound results in increased negative regulation of cell population proliferation, in Granulosa Cells, Cell Line, Tumor (PMID 32505695)
- the compound results in increased negative regulation of cell population proliferation, in Granulosa Cells, Cells, Cultured (PMID 32505695)
- the compound results in increased negative regulation of cell population proliferation, in Hep G2 Cells (PMID 32634519)
- the compound results in increased negative regulation of cell population proliferation, in Myocytes, Cardiac, Hybrid Cells (PMID 34648132)
- the compound results in increased negative regulation of cell population proliferation, in Bone and Bones, Cell Line, Tumor (PMID 34524571)
- the compound results in increased negative regulation of cell population proliferation, in Precursor Cells, B-Lymphoid, Cell Line, Tumor (PMID 34519926)
- the compound results in increased negative regulation of cell population proliferation, in Precursor Cells, T-Lymphoid, Cell Line, Tumor (PMID 34519926)
- the compound results in increased negative regulation of cell population proliferation, in Precursor Cells, B-Lymphoid, Tumor Cells, Cultured (PMID 34519926)
- the compound results in increased negative regulation of cell population proliferation, in Urinary Bladder, Cell Line, Tumor (PMID 35213076)
- the compound results in increased negative regulation of cell population proliferation, in MCF-7 Cells, Cells, Cultured (PMID 35710092)
- the compound results in increased negative regulation of cell population proliferation, in HeLa Cells, MDA-MB-231 Cells (PMID 28534845)
- [[the compound results in increased response to xenobiotic stimulus] which results in increased susceptibility to Chlorpromazine] which results in increased negative regulation of cell population proliferation, in Mammary Glands, Human, Cell Line, Tumor (PMID 30703373)
- ferrostatin-1 inhibits the reaction [the compound results in increased negative regulation of cell population proliferation], in Myocytes, Cardiac, Hybrid Cells (PMID 34648132)
- ferrostatin-1 inhibits the reaction [METTL14 protein promotes the reaction [the compound results in increased negative regulation of cell population proliferation]], in Myocytes, Cardiac, Hybrid Cells (PMID 34648132)
- [geraniol results in increased susceptibility to the compound] which results in increased negative regulation of cell population proliferation, in PC-3 Cells (PMID 21371438)
- HDAC6 protein inhibits the reaction [the compound results in increased negative regulation of cell population proliferation], in Bone and Bones, Cell Line, Tumor (PMID 34524571)
- MAP3K20 protein promotes the reaction [the compound results in increased negative regulation of cell population proliferation], in Bone and Bones, Osteoblasts, Cell Line, Tumor (PMID 29105997)
- MDM2 protein promotes the reaction [PVT1 mRNA promotes the reaction [[the compound results in decreased response to doxorubicin] inhibits the reaction [the compound results in increased negative regulation of cell population proliferation]]], in Urinary Bladder, Cell Line, Tumor (PMID 35213076)
- METTL14 protein promotes the reaction [the compound results in increased negative regulation of cell population proliferation], in Myocytes, Cardiac, Hybrid Cells (PMID 34648132)
- nutlin 3 promotes the reaction [the compound results in increased negative regulation of cell population proliferation], in Urinary Bladder, Cell Line, Tumor (PMID 35213076)
- Oleanolic Acid promotes the reaction [the compound results in increased negative regulation of cell population proliferation], in Stomach, Cell Line, Tumor (PMID 31563593)
- piperlongumine promotes the reaction [the compound results in increased negative regulation of cell population proliferation], in Prostate, Cell Line, Tumor (PMID 30611789)
- prexasertib promotes the reaction [the compound results in increased negative regulation of cell population proliferation], in Precursor Cells, B-Lymphoid, Cell Line, Tumor (PMID 34519926)
- prexasertib promotes the reaction [the compound results in increased negative regulation of cell population proliferation], in Precursor Cells, T-Lymphoid, Cell Line, Tumor (PMID 34519926)
- prexasertib promotes the reaction [the compound results in increased negative regulation of cell population proliferation], in Precursor Cells, B-Lymphoid, Tumor Cells, Cultured (PMID 34519926)
- Protein Kinase Inhibitors inhibits the reaction [the compound results in increased negative regulation of cell population proliferation], in Bone and Bones, Osteoblasts, Cell Line, Tumor (PMID 29105997)
- PVT1 protein inhibits the reaction [the compound results in increased negative regulation of cell population proliferation], in Urinary Bladder, Cell Line, Tumor (PMID 35213076)
- PVT1 protein promotes the reaction [[the compound results in decreased response to doxorubicin] inhibits the reaction [the compound results in increased negative regulation of cell population proliferation]], in Urinary Bladder, Cell Line, Tumor (PMID 35213076)
- ricolinostat promotes the reaction [the compound results in increased negative regulation of cell population proliferation], in Bone and Bones, Cell Line, Tumor (PMID 34524571)
- tanshinone inhibits the reaction [the compound results in increased negative regulation of cell population proliferation], in Heart Ventricles, Cell Line (PMID 39267350)
- tanshinone promotes the reaction [the compound results in increased negative regulation of cell population proliferation], in MCF-7 Cells (PMID 39267350)
- tanshinone promotes the reaction [the compound results in increased negative regulation of cell population proliferation], in MDA-MB-231 Cells (PMID 39267350)
- [[[TF protein binds to Polylactic Acid-Polyglycolic Acid Copolymer] which co-treated with Poloxamer] results in increased xenobiotic metabolic process] promotes the reaction [the compound results in increased negative regulation of cell population proliferation], in Cell Line, Tumor (PMID 33984456)
- tolfenamic acid promotes the reaction [the compound results in increased negative regulation of cell population proliferation], in Intestine, Large, Cell Line, Tumor (PMID 31563593)
- tolfenamic acid promotes the reaction [the compound results in increased negative regulation of cell population proliferation], in Stomach, Cell Line, Tumor (PMID 31563593)
- Verapamil promotes the reaction [the compound results in increased negative regulation of cell population proliferation], in A549 Cells (PMID 32217108)
- the compound results in increased negative regulation of cellular metabolic process, in MCF-7 Cells, Cells, Cultured (PMID 35710092)
- the compound results in increased negative regulation of cellular metabolic process, in MCF-7 Cells, Spheroids, Cellular (PMID 35710092)

Compound: Doxorubicin (MeSH D004317)
